Relations of Homo sapiens TMEM80 in Comparative Toxicogenomics Database, through Pathway Commons

TMEM80 is affected by Arsenic [PMID 25304211]; Lactic Acid [PMID 30851411]; Vincristine [PMID 23649840]; acrylamide [PMID 32763439]; aflatoxin B1 [PMID 27153756, 33354967]; aristolochic acid A [PMID 33212167]; benzo[a]pyrene [PMID 26238291, 27901495]; bisphenol A [PMID 22576693, 25181051]; butanal [PMID 26079696]; cisplatin [PMID 27392435]; cyclosporin A [PMID 25562108]; diazinon [PMID 22964155]; dimethylarsinous acid [PMID 23487506]; doxorubicin [PMID 29803840]; hydralazine [PMID 17183730]; hydrogen peroxide [PMID 18951874, 20044591]; iron dichloride [PMID 35984750]; leflunomide [PMID 28988120]; methylmercury chloride [PMID 28001369]; propanal [PMID 26079696]; silicon dioxide [PMID 25895662]; sulforaphane [PMID 31838189]; sunitinib [PMID 31533062]; tert-butyl hydroperoxide [PMID 15336504]; theophylline [PMID 18951874].
TMEM80 is affected by valproic acid [PMID 17183730, 29154799].